o,p'-DDT
Gasterosteus aculeatus, Comparative Toxicogenomics Database, MeSH C016340

O,p'-DDT results in increased expression of mRNA:
- ESR1 (PMID 26032098)
